AOC2 (Homo sapiens): relations recorded in HumanCyc
The pairs below are inferred automatically from reactions and complexes. Any citations are for those, not for the pair itself.

AOC2 catalyses a step that follows the step catalysed by MAOA [PMID 11812236]; MAOB [PMID 16402116].
AOC2 catalyses a step that precedes the step catalysed by AKR1B1 [PMID 1537826, 4156831, 8255365, 8920635, 9653080, 9924972 and 8 more]; AKR1B10; AOX1 [PMID 8920635, 9653080, 11134050, 11306106, 14709625, 15035803]; BZW1; CAT [PMID 1657986, 4156831, 8255365, 8920635, 9653080, 9924972 and 10 more]; CPS1 [PMID 6249820, 7248316, 19588076]; CYP2E1 [PMID 8627510]; EPX [PMID 4156831, 8255365, 8920635, 9653080, 9924972, 10389141 and 7 more]; GLO1; GLUL [PMID 4156831, 8255365, 8551033, 8920635, 9359847, 9653080 and 8 more]; GMPR [PMID 19588076]; GMPR2 [PMID 19588076]; GNPDA1 [PMID 19588076]; GNPDA2 [PMID 19588076]; GPX1 [PMID 5549561, 8204670, 19588076]; GPX2 [PMID 4156831, 8255365, 8428933, 8920635, 9653080, 9924972 and 10 more]; GPX3 [PMID 3619451, 3668526, 3693360, 9639555, 17400359, 18936159 and 2 more]; GPX5 [PMID 3619451, 3693360, 9639555, 17400359, 18936159, 19219623 and 1 more]; GPX6 [PMID 3619451, 3693360, 9639555, 17400359, 18936159, 19219623 and 1 more]; GPX7 [PMID 19588076, 22157330]; GPX8 [PMID 19588076]; LPO [PMID 265188, 348097, 352945, 396883, 3349029, 8120219 and 19 more]; PRDX1 [PMID 19588076]; PRDX2 [PMID 19588076]; PXDN [PMID 15951440, 17400359, 19588076, 19729652, 22842973, 22976969 and 2 more].
AOC2 catalyses a step that precedes the step catalysed by PXDNL [PMID 19588076]; TPO [PMID 67547, 1722671, 17400359, 19588076].
AOC2 controls consumption of ammonioacetone; an aliphatic amine; cadaverine(2+); primary amine.
AOC2 controls production of 5-ammoniopentanal; aldehyde; methylglyoxal.